Flavonoid biosynthesis
Arabidopsis thaliana pathway, WikiPathways WP1538
Classified as: flavonoid biosynthetic pathway

Flavonoids (or bioflavonoids) are a class of plant and fungal secondary metabolites.

Steps of the pathway:
- L-phenylalanine leads to cinnamic acid (catalysed by (PAL2, PAL3, PAL4))
- cinnamic acid leads to coumaric acid
- cinnamic acid leads to cinnamoyl-CoA
- coumaric acid leads to caffeic acid
- coumaric acid leads to p-coumaroyl-CoA
- caffeic acid leads to ferulic acid
- caffeic acid leads to caffeoyl-CoA
- ferulic acid leads to feruloyl-CoA
- feruloyl-CoA leads to homoeriodictyol chalcone (catalysed by CHS)
- caffeoyl-CoA leads to feruloyl-CoA
- caffeoyl-CoA leads to eriodictyol chalcone (catalysed by CHS)
- eriodictyol chalcone leads to eriodictyol (catalysed by CHI)
- eriodictyol leads to dihydrotricetin (dashed line)
- eriodictyol leads to dihydrotricetin (catalysed by F3H)
- dihydrotricetin leads to dihydromyricetin (dashed line)
- dihydromyricetin leads to myricetin
- dihydromyricetin leads to leucodelphinidin
- leucodelphinidin leads to delphinidin
- delphinidin leads to petunidin
- delphinidin leads to malvidin
- dihydrotricetin leads to quercetin (catalysed by FLS (FLS1))
- quercetin leads to Que-3-O-Glu
- Que-3-O-Glu leads to Que-3-O-diGlu
- Que-3-O-Glu leads to Que-3-O-Glu-Rha
- Que-3-O-Glu-Rha leads to Que-3-O-Glu-Rha, 7-OGlu
- p-coumaroyl-CoA leads to caffeoyl-CoA
- p-coumaroyl-CoA leads to naringenin chalcone (catalysed by CHS)
- naringenin chalcone leads to naringenin (catalysed by CHI)
- naringenin leads to dihydrotricetin (dashed line)
- naringenin leads to dihydrokaempferol (catalysed by F3H)
- dihydrokaempferol leads to dihydromyricetin
- dihydrokaempferol leads to kaempferol
- kaempferol leads to quercetin (dashed line)
- kaempferol leads to Kae-3-O-Glu
- kaempferol leads to myricetin (dashed line)
- Kae-3-O-Glu leads to Kae-3-O-diGlu
- Kae-3-O-Glu leads to Kae-3-O-Glu-Rha
- Kae-3-O-Glu-Rha leads to Kae-3-O-Glu-Rha, 7-OGlu
- cinnamoyl-CoA leads to p-coumaroyl-CoA
- phenylpropanoids leads to chalcones
- chalcones leads to flavones
- flavones leads to dihydroflavonols

Gene products (6): PAL2, PAL3, F3H, PAL4, FLS1, CHI

Small molecules: Kae-3-O-Glu, Kae-3-O-Glu-Rha, Que-3-O-Glu, Que-3-O-Glu-Rha, 7-OGlu, Que-3-O-Glu-Rha, Kae-3-O-diGlu, Kae-3-O-Glu-Rha, 7-OGlu, Que-3-O-diGlu, cinnamoyl-CoA (CHEBI:15463), dihydromyricetin (CHEBI:28917), flavones (CHEBI:24043), feruloyl-CoA (CHEBI:14261), dihydroflavonols (CHEBI:48039), malvidin, caffeoyl-CoA (CHEBI:15518), chalcones (CHEBI:23086), myricetin (CHEBI:18152), dihydrotricetin, leucodelphinidin, eriodictyol chalcone, naringenin chalcone (PubChem-compound 5280960), p-coumaroyl-CoA (CHEBI:15499), cinnamic acid (CHEBI:27386), petunidin, L-phenylalanine (CHEBI:17295), homoeriodictyol chalcone, dihydrotricetin (CHEBI:25882), kaempferol (CHEBI:28499), ferulic acid (CHEBI:17620), quercetin (CHEBI:16243), eriodictyol (CHEBI:28412), caffeic acid (CHEBI:36281), delphinidin (CHEBI:28436), dihydrokaempferol (CHEBI:15401), coumaric acid (CHEBI:23401), phenylpropanoids (CHEBI:26004), naringenin (CHEBI:50202)

Notes on components:
- F3H: Flavone 3 hydroxylase
- CHS: Chalcone synthase
- CHI: Chalcone isomerase